Organism: Homo sapiens
Source: CollecTRI2
Regulator class: candidate transcription cofactor
Content: signed links from curated resources and from text mining of abstracts (ExTRI2); counts in brackets are statements of an increase or a decrease

Activated targets (34):
- ACHE (acetylcholinesterase (Yt blood group)): ExTRI2; PMID 8530502
- APEX1 (apurinic/apyrimidinic endodeoxyribonuclease 1): ExTRI2 (2 up, 0 down); PMID 24416428
- ARC (activity regulated cytoskeleton associated protein): ExTRI2; PMID 27966542
- CDH1 (cadherin 1): ExTRI2 (3 up, 0 down); PMID 22522110, 20223287
- CDKN1C (cyclin dependent kinase inhibitor 1C): ExTRI2; PMID 20140255
- CTNNB1 (catenin beta 1): ExTRI2; PMID 26778753
- CXCL8 (C-X-C motif chemokine ligand 8): ExTRI2 (3 up, 0 down); PMID 29209219
- CYP24A1 (cytochrome P450 family 24 subfamily A member 1): ExTRI2; PMID 36183832, 20223287
- DUSP1 (dual specificity phosphatase 1): ExTRI2 (3 up, 0 down); PMID 22924482, 19547917
- ELK1 (ETS transcription factor ELK1): ExTRI2; PMID 8621725
- FGFR1 (fibroblast growth factor receptor 1): ExTRI2; PMID 24320134
- FOS (Fos proto-oncogene, AP-1 transcription factor subunit): ExTRI2; PMID 25384047
- FOSL1 (FOS like 1, AP-1 transcription factor subunit): ExTRI2; PMID 23542037
- GAL (galanin and GMAP prepropeptide): ExTRI2; PMID 10385697
- GATA4 (GATA binding protein 4): ExTRI2; PMID 22227582
- HAMP (hepcidin antimicrobial peptide): ExTRI2 (2 up, 0 down); PMID 24791141
- HDAC4 (histone deacetylase 4): ExTRI2; PMID 28588072
- IL1RN (interleukin 1 receptor antagonist): ExTRI2; PMID 19922413
- IL6 (interleukin 6): ExTRI2 (2 up, 1 down); PMID 20171114, 20932499, 29209219, 16651441
- JUN (Jun proto-oncogene, AP-1 transcription factor subunit): ExTRI2; PMID 19389706
- MEF2A (myocyte enhancer factor 2A): ExTRI2 (2 up, 0 down); PMID 22467310, 23256157
- MEF2C (myocyte enhancer factor 2C): ExTRI2 (5 up, 0 down); PMID 21954104, 18946175, 27966542, 37427454, 35536646
- NOS3 (nitric oxide synthase 3): ExTRI2; PMID 37176054
- NR0B1 (nuclear receptor subfamily 0 group B member 1): ExTRI2; PMID 19651776
- PRKAA2 (protein kinase AMP-activated catalytic subunit alpha 2): ExTRI2 (2 up, 0 down); PMID 19268526, 36077459
- PTGS2 (prostaglandin-endoperoxide synthase 2): ExTRI2; PMID 23382072
- PTPA (protein phosphatase 2 phosphatase activator): ExTRI2; PMID 21147196
- SCARB1 (scavenger receptor class B member 1): ExTRI2 (3 up, 0 down); PMID 26567857
- TBK1 (TANK binding kinase 1): ExTRI2; PMID 36928362
- TNF (tumor necrosis factor): ExTRI2; PMID 9531313
- TP53 (tumor protein p53): ExTRI2; PMID 33545220, 15604286, 19724060
- VCL (vinculin): ExTRI2; PMID 20223287
- VEGFA (vascular endothelial growth factor A): ExTRI2; PMID 24320134
- VEGFC (vascular endothelial growth factor C): ExTRI2; PMID 24320134

Repressed targets (46):
- AANAT (aralkylamine N-acetyltransferase): ExTRI2 (1 up, 4 down); PMID 19470703, 26210066
- ATF6 (activating transcription factor 6): ExTRI2; PMID 34031592
- ATP1B1 (ATPase Na+/K+ transporting subunit beta 1): ExTRI2; PMID 26432356
- CAMP (cathelicidin antimicrobial peptide): ExTRI2; PMID 19470703
- CCND1 (cyclin D1): ExTRI2; PMID 20223287, 18023328
- CD1D (CD1d molecule): ExTRI2; PMID 30185591
- CREB1 (cAMP responsive element binding protein 1): ExTRI2 (0 up, 7 down); PMID 17565599, 18946175, 36744005, 17935972, 16817901, 37565725, 31672960, 15511237 and 2 more
- CRH (corticotropin releasing hormone): ExTRI2 (0 up, 3 down); PMID 22109884
- CRTC1 (CREB regulated transcription coactivator 1): ExTRI2 (1 up, 2 down); PMID 34031592, 29408765, 26797246, 26210066
- CRTC2 (CREB regulated transcription coactivator 2): ExTRI2 (0 up, 5 down); PMID 34031592, 26844205, 36744005, 31233505, 26210066, 22109884, 27531991
- CRTC3 (CREB regulated transcription coactivator 3): ExTRI2 (0 up, 2 down); PMID 33988718
- CYP11A1 (cytochrome P450 family 11 subfamily A member 1): ExTRI2 (1 up, 10 down); PMID 12943728, 10554782, 12530631, 15134808, 11196481, 11864972, 21083631, 26567857
- CYP17A1 (cytochrome P450 family 17 subfamily A member 1): ExTRI2 (0 up, 3 down); PMID 10554782
- CYP19A1 (cytochrome P450 family 19 subfamily A member 1): ExTRI2; PMID 6554871
- CYP27B1 (cytochrome P450 family 27 subfamily B member 1): ExTRI2 (0 up, 2 down); PMID 36183832, 36862513
- CYP4F3 (cytochrome P450 family 4 subfamily F member 3): ExTRI2; PMID 11864972
- DBH (dopamine beta-hydroxylase): ExTRI2; PMID 30894696
- EDN1 (endothelin 1): ExTRI2 (2 up, 2 down); PMID 17023264, 25556206
- EPHA3 (EPH receptor A3): ExTRI2; PMID 35264657
- ERN2 (endoplasmic reticulum to nucleus signaling 2): ExTRI2; PMID 34031592
- FASN (fatty acid synthase): ExTRI2 (0 up, 2 down); PMID 31233505, 19244231
- G6PC1 (glucose-6-phosphatase catalytic subunit 1): ExTRI2 (0 up, 2 down); PMID 31233505, 33013689
- HDAC5 (histone deacetylase 5): ExTRI2; PMID 18946175
- ID1 (inhibitor of DNA binding 1): ExTRI2; PMID 31672960
- IL10 (interleukin 10): ExTRI2 (2 up, 2 down); PMID 20171114, 25114223, 23033494, 33988718, 23241891
- INS (insulin): ExTRI2 (0 up, 3 down); PMID 26294426, 25918234
- KRAS (KRas proto-oncogene, GTPase): ExTRI2; PMID 23464485
- MITF (melanocyte inducing transcription factor): ExTRI2; PMID 28614705
- MTOR (mechanistic target of rapamycin kinase): ExTRI2; PMID 34031592
- NPPB (natriuretic peptide B): ExTRI2; PMID 38014083
- PARD3 (par-3 family cell polarity regulator): ExTRI2; PMID 29464029
- PCK1 (phosphoenolpyruvate carboxykinase 1): ExTRI2; PMID 31233505
- PER2 (period circadian regulator 2): ExTRI2; PMID 38014083
- PPARGC1A (PPARG coactivator 1 alpha): ExTRI2; PMID 18946175
- SNAI1 (snail family transcriptional repressor 1): ExTRI2; PMID 31819138
- SNAI2 (snail family transcriptional repressor 2): ExTRI2; PMID 22522110
- SREBF1 (sterol regulatory element binding transcription factor 1): ExTRI2 (0 up, 2 down); PMID 31233505, 36529965
- STAR (steroidogenic acute regulatory protein): ExTRI2 (4 up, 14 down); PMID 12943728, 10554782, 25662274, 21147196, 12200423, 27531991, 15134808, 12530631 and 4 more
- STAT3 (signal transducer and activator of transcription 3): ExTRI2; PMID 36806887
- TGFB1 (transforming growth factor beta 1): ExTRI2; PMID 18725536
- TGFBR1 (transforming growth factor beta receptor 1): ExTRI2 (0 up, 2 down); PMID 18725536, 23670276
- TWIST1 (twist family bHLH transcription factor 1): ExTRI2; PMID 33588892, 26778753, 22522110
- UCP1 (uncoupling protein 1): ExTRI2; PMID 37321371
- YAP1 (Yes1 associated transcriptional regulator): ExTRI2; PMID 32791482
- ZEB1 (zinc finger E-box binding homeobox 1): ExTRI2 (0 up, 2 down); PMID 27266881, 22522110
- ZEB2 (zinc finger E-box binding homeobox 2): ExTRI2; PMID 22522110

Targets with no sign in the literature, given a positive sign by the database's default rules (46):
- ABCA1 (ATP binding cassette subfamily A member 1): ExTRI2; PMID 27765770
- AIM2 (absent in melanoma 2): ExTRI2; PMID 36529965
- BRCA1 (BRCA1 DNA repair associated): ExTRI2; PMID 15604286
- CAMK1 (calcium/calmodulin dependent protein kinase I): ExTRI2; PMID 35646067
- CAMK4 (calcium/calmodulin dependent protein kinase IV): ExTRI2; PMID 35646067
- CAMKK2 (calcium/calmodulin dependent protein kinase kinase 2): ExTRI2; PMID 35646067
- CCNH (cyclin H): ExTRI2; PMID 18400256
- CEL (carboxyl ester lipase): ExTRI2; PMID 10600647
- CHEK1 (checkpoint kinase 1): ExTRI2; PMID 16842237
- CHEK2 (checkpoint kinase 2): ExTRI2; PMID 15604286
- CNGB1 (cyclic nucleotide gated channel subunit beta 1): ExTRI2; PMID 19710307
- CST5 (cystatin D): ExTRI2; PMID 20223287
- ERG (ETS transcription factor ERG): ExTRI2; PMID 12527373
- FAS-AS1 (FAS antisense RNA 1): ExTRI2; PMID 10995778
- FGF10 (fibroblast growth factor 10): ExTRI2; PMID 24320134
- FN1 (fibronectin 1): ExTRI2; PMID 23670276
- IDH1 (isocitrate dehydrogenase (NADP(+)) 1): ExTRI2; PMID 28296877
- JUP (junction plakoglobin): ExTRI2; PMID 32966883
- KCNH2 (potassium voltage-gated channel subfamily H member 2): ExTRI2; PMID 12527373
- KHDRBS1 (KH RNA binding domain containing, signal transduction associated 1): ExTRI2; PMID 15471878, 12482964
- KHDRBS2 (KH RNA binding domain containing, signal transduction associated 2): ExTRI2; PMID 15471878
- KHDRBS3 (KH RNA binding domain containing, signal transduction associated 3): ExTRI2; PMID 15471878
- MAP2K1 (mitogen-activated protein kinase kinase 1): ExTRI2; PMID 8114697
- MAP3K8 (mitogen-activated protein kinase kinase kinase 8): ExTRI2; PMID 29844241
- MIR132 (microRNA 132): ExTRI2; PMID 26797246
- MIR212 (microRNA 212): ExTRI2; PMID 26797246
- MMP13 (matrix metallopeptidase 13): ExTRI2; PMID 36751417
- MYB (MYB proto-oncogene, transcription factor): ExTRI2; PMID 12734436
- NBN (nibrin): ExTRI2; PMID 15604286
- NPHS1 (NPHS1 adhesion molecule, nephrin): ExTRI2; PMID 24698975
- NR4A1 (nuclear receptor subfamily 4 group A member 1): ExTRI2; PMID 15910281, 16223362
- PAK1 (p21 (RAC1) activated kinase 1): ExTRI2; PMID 30773850
- PAK4 (p21 (RAC1) activated kinase 4): ExTRI2; PMID 35755272
- PDE4D (phosphodiesterase 4D): ExTRI2; PMID 25918234
- PINK1 (PTEN induced kinase 1): ExTRI2; PMID 35604158
- PLEKHO1 (pleckstrin homology domain containing O1): ExTRI2; PMID 31180521
- PLK1 (polo like kinase 1): ExTRI2; PMID 30087933
- RAF1 (Raf-1 proto-oncogene, serine/threonine kinase): ExTRI2; PMID 7782277, 8024815
- RHOB (ras homolog family member B): ExTRI2; PMID 18590726
- SCN5A (sodium voltage-gated channel alpha subunit 5): ExTRI2; PMID 31819138
- SGK1 (serum/glucocorticoid regulated kinase 1): ExTRI2; PMID 10357815
- SOST (sclerostin): ExTRI2; PMID 36751417
- STAP2 (signal transducing adaptor family member 2): ExTRI2; PMID 15471878
- TFF1 (trefoil factor 1): ExTRI2; PMID 23675462
- TPI1 (triosephosphate isomerase 1): ExTRI2; PMID 36715544
- ULK1 (unc-51 like autophagy activating kinase 1): ExTRI2; PMID 36493962

Regulator: SIK1 (salt inducible kinase 1)
